Comparative transcriptomic analysis uncovers conserved pathways involved in adventitious root formation in poplar
Comparative transcriptomic analysis uncovers conserved pathways involved in adventitious root formation in poplar. Jie Luo, et al. Physiol Mol Biol Plants. 2021 Sep;27(9):1903-1918. PMC8484428, F4

Conserved genes assigned to the phytohormone signaling pathways. This figure wasadapted from the phytohormone signaling pathways in the KEGG pathway. The gene expression levels in P. × euramericana (Pe) and P. simonii (Ps) of each time point during AR formation are shown in different columns in the colored grids, and the different rows represent the different genes. The colors indicate the levels of gene expression with red representing upregulation and blue representing downregulation. The gene expression levels of Pe and Ps during the different time points were normalized to 0 days after excision (DAE0) of the corresponding poplar species

Possible Homo sapiens genes, matched automatically to the figure's text: NPR1, EBF1, EBF2
